Signaling pathways activated after binding of E2 and G1 to GPER
Estrogen Signaling in ERα-Negative Breast Cancer: ERβ and GPER. Rainer Girgert, et al. Front Endocrinol (Lausanne). 2018;9:781. PMC6333678, Figure 2

Signaling pathways activated after binding of E2 and G1 to GPER. Six different signaling pathways are distinguished: (1) EGF-receptor-pathway, (2) calcium-signaling, (3) cAMP-pathway, (4) IχB-pathway, (5) Hippo-pathway, and (6) HOTAIR-pathway. EGF, epidermal growth factor; MMP, matrix-metalloproteases; GPER, G-protein coupled estrogen receptor 1; Erk1/2, extracellular regulated kinase 1 and 2; PI3K, phosphoinositol-3-kinase; PLC, phospholipase C; IP3, inositol-triphosphate; cAMP, cyclic adenosine-monophosphate; PKA, protein kinase A; CREB, cAMP-responsive element binding protein; IB, inhibitor of ; IKKβ, inhibitor of kinase β; MST1/2, mammalian sterile 20-like 1 and 2; LATS, large tumor suppressor; YAP, yes-associated protein; TAZ, transcriptional coactivator with PDZ binding motif; HOTAIR, HOX-transcript antisense intergenic RNA; FOXO3a, forkhead box 3a; CTGF, connective tissue growth factor; After binding of 17β-estradiol or G1 to GPER various signaling pathways are activated in the cytosol. Ligand binding to GPER leads to the detachment of the βγ-subunit of heterotrimeric G-proteins. The EGF-receptor pathway starts with the activation of the kinase Src by βγ-G-protein that activates MMPs, liberating EGF from heparin-bound EGF. EGF binding to EGF-receptor leads to auto-phosphorylation of the EGF-receptor that activates MAP-kinase Erk1/2 and PI3-kinase. Activated Erk induces transcription of c-fos, Egr-1, ERRα and aromatase in the nucleus followed by the induction of CTGF. PI3-kinase is also activated by the phosphorylated EGF-receptor and phosphorylates the kinase Akt that phosphorylates transcription factor FOXO3a in the nucleus that is subsequently exported to the cytosol, where FOXO3a is degraded. The Calcium signaling pathway starts with the released α-subunit of heterotrimeric G-proteins that activates phospholipase C. PLC cleaves Phosphatidylinositol-4,5-bisphosphat to diacylglycerol and IP3. IP3 releases calcium ions from cytosolic calcium-stores. Ca2+ activates several enzymes in the cytosol among other things Ca2+ additionally activates Erk1/2. Binding of 17β-estradiol to GPER also opens calcium L-channels in the plasma membrane by a yet unsolved mechanism. The released α-subunit of the heterotrimeric G-protein also activates the adenolyl-cyclase (AC) in the cytosol. cAMP generated by AC activates protein kinase A (PKA) that phosphorylates the cAMP response element binding protein (CREB). Phosphorylated CREB binds as a transcription factor to promoters of genes containing a cAMP response element, for example cyclinD1, that supports the progress of the cell cycle. Less elucidated are the IB-pathway, Hippo-pathway and HOTAIR-pathway represented in this figure by hatched arrows. In the course of the IB-pathway IKKβ is activated that phosphorylates IB, an inhibitor of NF-B. Phosphorylated IB is degraded via the ubiquitination pathway allowing NFB action. In the course of the Gα-protein dependent Hippo-pathway MST1/2 are activated that phosphorylates LATS, a kinase phosphorylating the transcription factors YAP and TAZ that are subsequently degraded. In the HOTAIR-pathway expression of miR148a is inhibited in a Gα-dependent manner, but the intermediate steps leading to transcription of this microRNA are not completely elucidated, in this figure exemplified by a hatched arrow. Suppression of miR148a expression leads to an increased expression of HOTAIR that finally supports metastasis.

Possible Homo sapiens genes, matched automatically to the figure's text: HOTAIR, EGF, EGFR, MST1, SRC, CCND1
